Pathway figure: Roles of NFKB-mediated inflammatory pathway in cellular transformation, cancer survival, proliferation, invasion, angiogenesis and metastasis
Paper: Molecular Targets of Nutraceuticals Derived from Dietary Spices: Potential Role in Suppression of Inflammation and Tumorigenesis. Bharat B. Aggarwal, et al. Exp Biol Med (Maywood). ;234(8):825-849. PMC3141288, F3
Text mining of the figure suggests these Homo sapiens genes: CCND1, CXCR4, TNF, ICAM1, MT-CO2, VCAM1, XIAP

Caption: Roles of NF-κB-mediated inflammatory pathway in cellular transformation, cancer survival, proliferation, invasion, angiogenesis and metastasis. A color version of the figure is available in the online journal.
